EC 3.6.4.13, RNA helicase (SABIO-RK enzyme)
Other names: ATP phosphohydrolase (RNA helix unwinding); CSFV NS3 helicase; DBP2; DbpA; DDX17; DDX25; DDX3; DDX3X; DDX3Y; DDX4; DDX5; DEAD-box protein DED1; DEAD-box RNA helicase; DEAH-box protein 2; DEAH-box RNA helicase; DED1; Dex(H/D) RNA helicase; EhDEAD1; EhDEAD1 RNA helicase; eIF4A helicase; KOKV helicase; Mtr4p; nonstructural protein 3 helicase; NPH-II; RHA; RNA helicase A; RNA helicase DDX3; RNA helicase Hera; RNA-dependent ATPase; TGBp1 NTPase/helicase domain; VRH1; GRTH/DDX25
Class: Hydrolases > Acting on acid anhydrides > Acting on acid anhydrides; involved in cellular and subcellular movement

Reactions measured:
- ATP + H2O <-> ADP + Phosphate
- H2O + dATP <-> Phosphate + dADP
- H2O + GTP <-> Phosphate + GDP
- H2O + UTP <-> Phosphate + UDP
- H2O + CTP <-> Phosphate + CDP
- H2O + 5'-pppRNA <-> Phosphate + 5'-ppRNA